Relations of Homo sapiens CMC4 in Comparative Toxicogenomics Database, through Pathway Commons

CMC4 is affected by N-methyl-4-phenylpyridinium [PMID 24810058]; aflatoxin B1 [PMID 27153756]; benzo[a]pyrene [PMID 27901495]; cadmium atom [PMID 35301059]; cyclosporin A [PMID 25562108]; methyl methanesulfonate [PMID 23649840]; methylarsonous acid [PMID 23487506]; tris(2-butoxyethyl) phosphate [PMID 29024780]; valproic acid [PMID 29154799].